Curated chemical-gene interactions, Comparative Toxicogenomics Database
Organism: Sus scrofa

The compound results in increased expression of mRNA:
- CCL2, CXCL8, IL1A, IL1B, IL6, TNF (PMID 23688591)
- IL17A, IL1B2, IL22 (PMID 27915442)

The compound results in decreased expression of mRNA:
- IL1A, IL6 (PMID 23688591)

Interactions in context:
- [deoxynivalenol co-treated with the compound co-treated with fumonisin B1] results in increased expression of CCL2 mRNA (PMID 23688591)
- [deoxynivalenol co-treated with the compound co-treated with Zearalenone co-treated with fumonisin B1] results in increased expression of CCL2 mRNA (PMID 23688591)
- [deoxynivalenol co-treated with the compound co-treated with Zearalenone] results in increased expression of CCL2 mRNA (PMID 23688591)
- [deoxynivalenol co-treated with the compound] results in increased expression of CCL2 mRNA (PMID 23688591)
- [the compound co-treated with fumonisin B1] results in increased expression of CCL2 mRNA (PMID 23688591)
- [the compound co-treated with Zearalenone] results in increased expression of CCL2 mRNA (PMID 23688591)
- [deoxynivalenol co-treated with the compound co-treated with fumonisin B1] results in increased expression of CXCL8 mRNA (PMID 23688591)
- [deoxynivalenol co-treated with the compound co-treated with Zearalenone co-treated with fumonisin B1] results in increased expression of CXCL8 mRNA (PMID 23688591)
- [deoxynivalenol co-treated with the compound co-treated with Zearalenone] results in increased expression of CXCL8 mRNA (PMID 23688591)
- [deoxynivalenol co-treated with the compound] results in increased expression of CXCL8 mRNA (PMID 23688591)
- deoxynivalenol promotes the reaction [the compound results in increased expression of CXCL8 mRNA] (PMID 27915442)
- [the compound co-treated with fumonisin B1] results in increased expression of CXCL8 mRNA (PMID 23688591)
- [the compound co-treated with Zearalenone co-treated with fumonisin B1] results in increased expression of CXCL8 mRNA (PMID 23688591)
- [the compound co-treated with Zearalenone] results in increased expression of CXCL8 mRNA (PMID 23688591)
- deoxynivalenol promotes the reaction [the compound results in increased expression of IL17A mRNA] (PMID 27915442)
- [deoxynivalenol co-treated with the compound co-treated with fumonisin B1] results in increased expression of IL1A mRNA (PMID 23688591)
- [deoxynivalenol co-treated with the compound co-treated with Zearalenone co-treated with fumonisin B1] results in increased expression of IL1A mRNA (PMID 23688591)
- [deoxynivalenol co-treated with the compound co-treated with Zearalenone] results in increased expression of IL1A mRNA (PMID 23688591)
- [deoxynivalenol co-treated with the compound] results in increased expression of IL1A mRNA (PMID 23688591)
- deoxynivalenol promotes the reaction [the compound results in increased expression of IL1A mRNA] (PMID 27915442)
- [the compound co-treated with fumonisin B1] results in increased expression of IL1A mRNA (PMID 23688591)
- [the compound co-treated with Zearalenone co-treated with fumonisin B1] results in increased expression of IL1A mRNA (PMID 23688591)
- [the compound co-treated with Zearalenone] results in decreased expression of IL1A mRNA (PMID 23688591)
- [the compound co-treated with Zearalenone] results in increased expression of IL1A mRNA (PMID 23688591)
- the compound promotes the reaction [deoxynivalenol results in increased expression of IL1A mRNA] (PMID 27915442)
- [deoxynivalenol co-treated with the compound co-treated with fumonisin B1] results in increased expression of IL1B mRNA (PMID 23688591)
- [deoxynivalenol co-treated with the compound co-treated with Zearalenone co-treated with fumonisin B1] results in increased expression of IL1B mRNA (PMID 23688591)
- [deoxynivalenol co-treated with the compound co-treated with Zearalenone] results in increased expression of IL1B mRNA (PMID 23688591)
- [deoxynivalenol co-treated with the compound] results in increased expression of IL1B mRNA (PMID 23688591)
- [the compound co-treated with fumonisin B1] results in increased expression of IL1B mRNA (PMID 23688591)
- [the compound co-treated with Zearalenone co-treated with fumonisin B1] results in increased expression of IL1B mRNA (PMID 23688591)
- [the compound co-treated with Zearalenone] results in increased expression of IL1B mRNA (PMID 23688591)
- deoxynivalenol promotes the reaction [the compound results in increased expression of IL1B2 mRNA] (PMID 27915442)
- the compound promotes the reaction [deoxynivalenol results in increased expression of IL1B2 mRNA] (PMID 27915442)
- deoxynivalenol promotes the reaction [the compound results in increased expression of IL22 mRNA] (PMID 27915442)
- [deoxynivalenol co-treated with the compound co-treated with fumonisin B1] results in increased expression of IL6 mRNA (PMID 23688591)
- [deoxynivalenol co-treated with the compound co-treated with Zearalenone co-treated with fumonisin B1] results in increased expression of IL6 mRNA (PMID 23688591)
- [deoxynivalenol co-treated with the compound co-treated with Zearalenone] results in increased expression of IL6 mRNA (PMID 23688591)
- [deoxynivalenol co-treated with the compound] results in decreased expression of IL6 mRNA (PMID 23688591)
- [deoxynivalenol co-treated with the compound] results in increased expression of IL6 mRNA (PMID 23688591)
- [the compound co-treated with fumonisin B1] results in decreased expression of IL6 mRNA (PMID 23688591)
- [the compound co-treated with fumonisin B1] results in increased expression of IL6 mRNA (PMID 23688591)
- [the compound co-treated with Zearalenone co-treated with fumonisin B1] results in increased expression of IL6 mRNA (PMID 23688591)
- [the compound co-treated with Zearalenone] results in decreased expression of IL6 mRNA (PMID 23688591)
- [the compound co-treated with Zearalenone] results in increased expression of IL6 mRNA (PMID 23688591)
- [deoxynivalenol co-treated with the compound co-treated with fumonisin B1] results in increased expression of TNF mRNA (PMID 23688591)
- [deoxynivalenol co-treated with the compound co-treated with Zearalenone co-treated with fumonisin B1] results in increased expression of TNF mRNA (PMID 23688591)
- [deoxynivalenol co-treated with the compound co-treated with Zearalenone] results in increased expression of TNF mRNA (PMID 23688591)
- [deoxynivalenol co-treated with the compound] results in increased expression of TNF mRNA (PMID 23688591)
- [the compound co-treated with fumonisin B1] results in increased expression of TNF mRNA (PMID 23688591)
- [the compound co-treated with Zearalenone co-treated with fumonisin B1] results in increased expression of TNF mRNA (PMID 23688591)
- [the compound co-treated with Zearalenone] results in increased expression of TNF mRNA (PMID 23688591)

Effects on cell and tissue processes:
- the compound affects positive regulation of cytokine production involved in inflammatory response, in Jejunum, Epithelial Cells, Cell Line (PMID 23688591)

Compound: nivalenol (MeSH C038405)
